Organism: Yersinia pseudotuberculosis serotype O:1b (strain IP 31758)

Member: Uronate isomerase, gene uxaC (YpsIP31758_0491), UniProt A7FE06, EC 5.3.1.12
  D-glucuronate = D-fructuronate [RHEA:13049]
  aldehydo-D-galacturonate = keto-D-tagaturonate [RHEA:27702]
  Evidence for the pathway: by sequence model
Member: Mannonate dehydratase, gene uxuA (YpsIP31758_2699), UniProt A7FK86, EC 4.2.1.8
  D-mannonate = 2-dehydro-3-deoxy-D-gluconate + H2O [RHEA:20097]
  Cofactors: Fe(2+), Mn(2+)
  Evidence for the pathway: by sequence model

Pathway: pentose and glucuronate interconversion (carbohydrate metabolism) in Yersinia pseudotuberculosis serotype O:1b (strain IP 31758).
